Simplified diagram of putative signaling pathways accountable for the differential responses of tumor cells to a dual PI3K/mTOR inhibition and ionizing radiation (IR) used in two different drug-irradiation schedules
Radiosensitization of Glioblastoma Cell Lines by the Dual PI3K and mTOR Inhibitor NVP-BEZ235 Depends on Drug-Irradiation Schedule. Sebastian Kuger, et al. Transl Oncol. 2013 Apr;6(2):169-179. PMC3610553, F7

A simplified diagram of putative signaling pathways accountable for the differential responses of tumor cells to a dual PI3K/mTOR inhibition and ionizing radiation (IR) used in two different drug-irradiation schedules. Incubation of tumor cells with NVP-BEZ235 for 24 hours before IR (A) leads to an activation of the PI3K/AKT/mTOR pathway at the time of irradiation, most likely due to the inhibition of the negative feedback loop mediated by ribosomal protein S6 ( and ). Subsequently, the activated pro-survival kinase AKT prevents radiation-induced apoptosis. In contrast, under schedule II, AKT and mTOR are suppressed at the time of irradiation (B). Furthermore, incubation with NVP-BEZ235 for 24 hours causes an arrest in the G1 phase ( and –). Due to the higher portion of G1 phase cells, exposure to IR leads to a diminished induction of γH2AX in cells treated for 24 hours before IR, compared to controls and schedule II ( and , A–C). Cells treated according schedule I show a reduced Rad51 level during IR. After drug removal, Rad51 returned to the normal level (), thus leading to full repair of DNA damage ( and , A–C). In contrast, under schedule II the expression of Rad51 remained diminished 24 and 48 hours after IR (). This might have increased the fraction of cells with hypodiploid DNA content and protracted DNA damage repair (, , and ). Besides this, cells treated according to schedule II showed a strong G2/M arrest after combined drug-IR treatment ( and ). To summarize, schedule I caused a cytostatic effect, whereas schedule II gave rise to a strong radiosensitization (take note of the size of the letters/symbols and the thickness of the lines).
